Regulon: cg3373 regulon
Species: Corynebacterium glutamicum ATCC 13032
Database: CoryneRegNet 7

Repressed targets (3):
Operon starting at cg3372
  - cg3373: experimental, PMID 20110293
  - cg3374: experimental, PMID 20110293
  - cg3375: experimental, PMID 20110293
